2-Acyl-sn-glycero-3-phosphoethanolamine tetradecanoyl (cpd15337) in ModelSEED biochemistry

formula C19H40NO7P, charge 0, mass 425.0

BiGG 2agpe140

Formed in:
- 2-Acyl-sn-glycero-3-phosphoethanolamine tetradecanoyl [outside] <=> 2-Acyl-sn-glycero-3-phosphoethanolamine tetradecanoyl [inside] (rxn07940)
- H2O + phosphatidylethanolamine ditetradecanoyl <=> H+ + Myristic acid + 2-Acyl-sn-glycero-3-phosphoethanolamine tetradecanoyl (rxn09131, EC 3.1.1.32)
Consumed in:
- ATP + Myristic acid + 2-Acyl-sn-glycero-3-phosphoethanolamine tetradecanoyl <=> PPi + AMP + phosphatidylethanolamine ditetradecanoyl (rxn07947, EC 2.3.1.40)
- 2-Acyl-sn-glycero-3-phosphoethanolamine tetradecanoyl + Phosphatidylglycerol ditetradecanoyl <=> Glycerophosphoethanolamine + acyl phosphatidylglycerol tetradecanoyl (rxn08825)
- H2O + 2-Acyl-sn-glycero-3-phosphoethanolamine tetradecanoyl <=> H+ + Glycerophosphoethanolamine + Myristic acid (rxn08839, EC 3.1.1.5)